Reaction: H2O + (1R,2S)-Naphthalene 1,2-oxide <-> 1,2-Dihydronaphthalene-1,2-diol (SABIO-RK)